Organism: Escherichia coli
Category: Metabolite Pathway / Metabolic

Description:
The biosynthesis of isoprenoids starts with a D-glyceraldehyde 3-phosphate interacting with a hydrogen ion through a 1-deoxyxylulose-5-phosphate synthase resulting in a carbon dioxide and 1-Deoxy-D-xylulose. The latter compound then interacts with a hydrogen ion through a NADPH driven 1-deoxy-D-xylulose 5-phosphate reductoisomerase resulting in a NADP and a 2-C-methyl-D-erythritol 4-phosphate. The latter compound then interacts with a cytidine triphosphate and a hydrogen ion through a 4-diphosphocytidyl-2C-methyl-D-erythritol synthase resulting in a pyrophosphate and a 4-(cytidine 5'-diphospho)-2-C-methyl-D-erythritol. The latter compound is then phosphorylated through an ATP driven 4-diphosphocytidyl-2-C-methylerythritol kinase resulting in a release of an ADP, a hydrogen ion and a 2-phospho-4-(cytidine 5'-diphospho)-2-C-methyl-D-erythritol. The latter compound then interacts with a 2C-methyl-D-erythritol 2,4-cyclodiphosphate synthase resulting in the release of a 2-C-methyl-D-erythritol-2,4-cyclodiphosphate resulting in the release of a cytidine monophosphate and 2-C-methyl-D-erythritol-2,4-cyclodiphosphate. The latter compound then interacts with a reduced flavodoxin through a 1-hydroxy-2-methyl-2-(E)-butenyl 4-diphosphate synthase resulting in the release of a water molecule, a hydrogen ion, an oxidized flavodoxin and a 1-hydroxy-2-methyl-2-(E)-butenyl 4-diphosphate. The compound 1-hydroxy-2-methyl-2-(E)-butenyl 4-diphosphate can interact with an NADPH,a hydrogen ion through a 1-hydroxy-2-methyl-2-(E)-butenyl 4-diphosphate reductase resulting in a NADP, a water molecule and either a Dimethylallylpyrophosphate or a Isopentenyl pyrophosphate. These two last compounds can be are isomers that can be produced through a isopentenyl diphosphate isomerase. Dimethylallylpyrophosphate interacts with the isopentenyl pyrophosphate through a geranyl diphosphate synthase / farnesyl diphosphate synthase resulting in a pyrophosphate and a geranyl--PP. The latter compound interacts with a Isopentenyl pyrophosphate through a geranyl diphosphate synthase / farnesyl diphosphate synthase resulting in the release of a pyrophosphate and a farnesyl pyrophosphate. The latter compound interacts with isopentenyl pyrophosphate either through a undecaprenyl diphosphate synthase resulting in a release of a pyrophosphate and a di-trans,octa-cis-undecaprenyl diphosphate or through a octaprenyl diphosphate synthase resulting in a pyrophosphate and an octaprenyl diphosphate

Proteins:
2-C-methyl-D-erythritol 4-phosphate cytidylyltransferase (ispD, Q46893); Isopentenyl-diphosphate Delta-isomerase (idi, Q46822); 1-deoxy-D-xylulose 5-phosphate reductoisomerase (dxr, P45568); Octaprenyl-diphosphate synthase (ispB, P0AD57); Geranyltranstransferase (ispA, P22939); 1-deoxy-D-xylulose-5-phosphate synthase (dxs, P77488); Ditrans,polycis-undecaprenyl-diphosphate synthase ((2E,6E)-farnesyl-diphosphate specific) (ispU, P60472); 4-hydroxy-3-methylbut-2-enyl diphosphate reductase (ispH, P62623); 4-hydroxy-3-methylbut-2-en-1-yl diphosphate synthase (ispG, P62620); 2-C-methyl-D-erythritol 2,4-cyclodiphosphate synthase (ispF, P62617); 4-diphosphocytidyl-2-C-methyl-D-erythritol kinase (ispE, P62615)

Metabolites:
1-Deoxy-D-xylulose 5-phosphate; 1-hydroxy-2-methyl-2-(E)-butenyl 4-diphosphate; 2-C-Methyl-D-erythritol-2,4-cyclodiphosphate; 2-C-methyl-D-erythritol 4-phosphate; 2-phospho-4-(cytidine 5'-diphospho)-2-C-methyl-D-erythritol; 4-(cytidine 5'-diphospho)-2-C-methyl-D-erythritol; Adenosine diphosphate; Adenosine triphosphate; Carbon dioxide; Cytidine monophosphate; Cytidine triphosphate; D-Glyceraldehyde 3-phosphate; Dimethylallylpyrophosphate; Farnesyl pyrophosphate; Geranyl-PP; Hydrogen Ion; Isopentenyl pyrophosphate; NADP; NADPH; Octaprenyl diphosphate; Pyrophosphate; Water; a reduced flavodoxin; an oxidized flavodoxin; di-trans,octa-cis-undecaprenyl diphosphate

Reactions and transport:
1. D-Glyceraldehyde 3-phosphate + Hydrogen Ion => Carbon dioxide + 1-Deoxy-D-xylulose 5-phosphate; enzyme: 1-deoxyxylulose-5-phosphate synthase (dxs)
2. Hydrogen Ion + NADPH + 1-Deoxy-D-xylulose 5-phosphate => NADP + 2-C-methyl-D-erythritol 4-phosphate; enzyme: 1-deoxy-D-xylulose 5-phosphate reductoisomerase (dxr); EC 1.1.1.267
3. Cytidine triphosphate + Hydrogen Ion + 2-C-methyl-D-erythritol 4-phosphate => 4-(cytidine 5'-diphospho)-2-C-methyl-D-erythritol + Pyrophosphate; enzyme: 4-diphosphocytidyl-2C-methyl-D-erythritol synthase (ispD); EC 2.7.7.60
4. 4-(cytidine 5'-diphospho)-2-C-methyl-D-erythritol + Adenosine triphosphate => Adenosine diphosphate + Hydrogen Ion + 2-phospho-4-(cytidine 5'-diphospho)-2-C-methyl-D-erythritol; enzyme: 4-diphosphocytidyl-2-C-methylerythritol kinase (ispE); EC 2.7.1.148
5. 2-phospho-4-(cytidine 5'-diphospho)-2-C-methyl-D-erythritol => Cytidine monophosphate + 2-C-Methyl-D-erythritol-2,4-cyclodiphosphate; enzyme: 2C-methyl-D-erythritol 2,4-cyclodiphosphate synthase (ispF); EC 4.6.1.12
6. a reduced flavodoxin + 2-C-Methyl-D-erythritol-2,4-cyclodiphosphate => an oxidized flavodoxin + 1-hydroxy-2-methyl-2-(E)-butenyl 4-diphosphate + Water + Hydrogen Ion; enzyme: 4-hydroxy-3-methylbut-2-en-1-yl diphosphate synthase (ispG); EC 1.17.7.1
7. Hydrogen Ion + 1-hydroxy-2-methyl-2-(E)-butenyl 4-diphosphate + NADPH => Dimethylallylpyrophosphate + NADP + Water; enzyme: 1-hydroxy-2-methyl-2-(E)-butenyl 4-diphosphate reductase (ispH); in Cytosol
8. 1-hydroxy-2-methyl-2-(E)-butenyl 4-diphosphate + Hydrogen Ion + NADPH => Water + NADPH + Isopentenyl pyrophosphate; enzyme: 1-hydroxy-2-methyl-2-(E)-butenyl 4-diphosphate reductase (ispH); EC 1.17.1.2
9. Dimethylallylpyrophosphate + Isopentenyl pyrophosphate => Geranyl-PP + Pyrophosphate; enzyme: Geranyltranstransferase (ispA); EC 2.5.1.10
10. Geranyl-PP + Isopentenyl pyrophosphate => Pyrophosphate + Farnesyl pyrophosphate; enzyme: Geranyltranstransferase (ispA)
11. Farnesyl pyrophosphate + 5 Isopentenyl pyrophosphate => Octaprenyl diphosphate + 5 Pyrophosphate; enzyme: octaprenyl diphosphate synthase (ispB); EC 2.5.1.90
12. Farnesyl pyrophosphate + 8 Isopentenyl pyrophosphate => 8 Pyrophosphate + di-trans,octa-cis-undecaprenyl diphosphate; enzyme: undecaprenyl diphosphate synthase (ispU); EC 2.5.1.31
13. Isopentenyl pyrophosphate <=> Dimethylallylpyrophosphate; enzyme: Isopentenyl-diphosphate Delta-isomerase (idi); EC 5.3.3.2

Linked pathways:
Secondary Metabolites: Enterobacterial Common Antigen Biosynthesis (SMP0000975) via di-trans,octa-cis-undecaprenyl diphosphate; Glycolysis and Pyruvate Dehydrogenase (SMP0000807) via D-Glyceraldehyde 3-phosphate; Peptidoglycan Biosynthesis I (SMP0000924) via di-trans,octa-cis-undecaprenyl diphosphate; Secondary Metabolites: Ubiquinol Biosynthesis (SMP0000997) via Octaprenyl diphosphate, Farnesyl pyrophosphate

References:
PMID 10698701, PMID 11675382, PMID 11752431, PMID 11180061, PMID 10655484, PMID 8645235, PMID 11173292, PMID 15197467, PMID 9482846, PMID 9278503, PMID 16738553, PMID 9707569, PMID 12595740, PMID 10518523

Pathway: Secondary Metabolites: Methylerythritol Phosphate and Polyisoprenoid Biosynthesis (SMP0000974, PW000958)